RGS9: innate immunity interactions
Curated in InnateDB. Organism: Homo sapiens.

- RGS9 interacts with POLR2F (transcriptional regulation; RGS9 dna). chromatin immunoprecipitation assay, lymphocyte, Burkitt lymphoma cell line, PMID 23994473